RHEA:57696: cob(I)inamide-[corrinoid adenosyltransferase] + ATP = apo-[corrinoid adenosyltransferase] + adenosylcob(III)inamide + triphosphate

Left side:
- cob(I)inamide-[corrinoid adenosyltransferase]: GENERIC:16964; reactive part cob(I)inamide (CHEBI:28956); reactive part an L-alpha amino acid residue (CHEBI:83228)
- ATP [ATP(4−)]: CHEBI:30616; formula C10H12N5O13P3, charge -4; SMILES Nc1ncnc2c1ncn2[C@@H]1O[C@H](COP(=O)([O-])OP(=O)([O-])OP(=O)([O-])[O-])[C@@H](O)[C@H]1O
Right side:
- apo-[corrinoid adenosyltransferase]: GENERIC:14743; reactive part an L-alpha amino acid residue (CHEBI:83228)
- adenosylcob(III)inamide [adenosylcobinamide]: CHEBI:2480; formula C58H84CoN16O11, charge 1; SMILES CC1=C2N3[C@H]([C@H](CC(N)=O)[C@@]2(C)CCC(=O)NC[C@@H](C)O)[C@]2(C)[N+]4=C(C(C)=C5[N+]6=C(C=C7[N+](=C1[C@@H](CCC(N)=O)C7(C)C)[Co-2]364C[C@H]1O[C@@H](n3cnc4c(N)ncnc43)[C@H](O)[C@@H]1O)[C@@H](CCC(N)=O)[C@]5(C)CC(N)=O)[C@@H](CCC(N)=O)[C@]2(C)CC(N)=O
- triphosphate [triphosphate(5−)]: CHEBI:18036; formula O10P3, charge -5; SMILES O=P([O-])([O-])OP(=O)([O-])OP(=O)([O-])[O-]
Reaction SMILES (left to right): [H][C@@]12[C@H](CC(N)=O)[C@@](C)(CCC(=O)NC[C@@H](C)O)/C3=C(\C)C4=[N+]5/C(=C\C6=[N+]7/C(=C(C)\C8=[N+](\[C@]1(C)[C@@](C)(CC(N)=O)[C@@H]8CCC(N)=O)[Co-3]57N32)[C@@](C)(CC(N)=O)[C@@H]6CCC(N)=O)C(C)(C)[C@@H]4CCC(N)=O.*N[C@@H](*)C(*)=O.NC1=NC=NC2=C1N=CN2[C@@H]1O[C@H](COP(=O)([O-])OP(=O)([O-])OP(=O)([O-])[O-])[C@@H](O)[C@H]1O>>*N[C@@H](*)C(*)=O.[H][C@@]12[C@H](CC(N)=O)[C@@](C)(CCC(=O)NC[C@@H](C)O)/C3=C(\C)C4=[N+]5/C(=C\C6=[N+]7/C(=C(C)\C8=[N+](\[C@]1(C)[C@@](C)(CC(N)=O)[C@@H]8CCC(N)=O)[Co-2]57(C[C@H]1O[C@@H](N5/C=N\C7=C5N=CN=C7N)[C@H](O)[C@@H]1O)N32)[C@@](C)(CC(N)=O)[C@@H]6CCC(N)=O)C(C)(C)[C@@H]4CCC(N)=O.O=P([O-])([O-])OP(=O)([O-])OP(=O)([O-])[O-]
Status: approved, chemically balanced.
Cross-references: EcoCyc RXN-19343; MetaCyc RXN-19343
Comment: RHEA:56796 part of RHEA:14725 RHEA:57696 part of RHEA:66824

Literature: PMID:5946606, PMID:19933577, PMID:11148030, PMID:7860601, PMID:10894741, PMID:11408479
